# Tradd
Organism: Mus musculus
Protein name: Tumor necrosis factor receptor type 1-associated DEATH domain protein

Ligands in cell-cell communication lists:
Fadd (FAS-associated death domain protein): listed by CellTalkDB, LIANA mouse consensus; PMID 8565075
Tnf (Tumor necrosis factor): listed by LIANA mouse consensus, OmniPath ligrecextra; inhibition; PMID 22099304, 30561431, 19287455, 23955153, 15485837, 12887920, 17145710, 21822306, 32196115